betulin
Mus musculus, Comparative Toxicogenomics Database, MeSH C002503

Betulin results in increased secretion of protein:
- Ifng, Il2 (PMID 25756279)

Betulin results in increased expression of mRNA:
- Il12a (PMID 25756279)

Interactions in context:
- betulin results in increased secretion of [IL12A protein binds to IL12B protein] (PMID 25756279)

Effects on cell and tissue processes:
- betulin results in decreased cell population proliferation, in Cell Line, Tumor (PMID 25756279)
- betulin results in increased myeloid dendritic cell activation, in Bone Marrow, Dendritic Cells (PMID 25756279)
- betulin results in increased positive regulation of apoptotic process, in Cell Line, Tumor (PMID 25756279)
- betulin results in increased T cell activation involved in immune response, in Spleen, T-Lymphocytes (PMID 25756279)
